Pathway figure: Stylized diagram showing the synthesis, degradation, release and uptake of monoamines, synaptic effectors and targets of methylphenidate
Paper: PharmGKB summary: Methylphenidate Pathway, Pharmacokinetics/Pharmacodynamics. Tyler Stevens, et al. Pharmacogenet Genomics. ;29(6):136-154. PMC6581573, F2
Text mining of the figure suggests these Homo sapiens genes: TH, TPH2, SLC18A2, DBH, ADRA2A, DRD2, SLC6A2, SLC6A3, SLC6A4, COMT, DRD3, DRD4, HTR1B, HTR1A, DRD1, DRD5

Caption: Stylized diagram showing the synthesis, degradation, release and uptake of monoamines, synaptic effectors and targets of methylphenidate. A fully clickable version of this figure can be found at https://www.pharmgkb.org/pathway/PA166181140 .
